# BHLHE40
Type: protein
Organism: Homo sapiens
Identifier: O14503
Protein name: Class E basic helix-loop-helix protein 40

Curated causal relations that act on it:
- USP17L2 (Ubiquitin carboxyl-terminal hydrolase 17) stabilizes BHLHE40 by deubiquitination.
  Evidence (PMID 25202122; Homo sapiens, HEK-293T cell): Upon DNA damage, DEC1 is rapidly induced in an ATM/ATR-dependent manner. DEC1 induction results from protein stabilization via a mechanism that requires the USP17 ubiquitin protease. USP17 binds and deubiquitylates DEC1, markedly extending its half-life.
- CLOCK/BMAL1 (complex: ARNTL, CLOCK) increases the expression of BHLHE40 by transcriptional regulation (indirect).
  Evidence (PMID 19032342; Mus musculus): DEC1 (BHLHB2/Stra13/Sharp2)-a basic helix-loop-helix transcription factor-is known to be involved in various biological phenomena including clock systems and metabolism. In the clock systems, Dec1 expression is dominantly up-regulated by CLOCK : BMAL1 heterodimer, and it exhibits circadian rhythm in the suprachiasmatic nucleus (SCN)-the central circadian pacemaker-and other peripheral tissues.
- NR1H2 (Oxysterols receptor LXR-beta) increases the expression of BHLHE40 by transcriptional regulation (indirect).
  Evidence (PMID 19032342; Mus musculus): LXRα and LXRβ are potent positive regulators for hepatic Dec1
- NR1H3 (Oxysterols receptor LXR-alpha) increases the expression of BHLHE40 by transcriptional regulation (indirect).
  Evidence (PMID 19032342; Mus musculus): LXRα and LXRβ are potent positive regulators for hepatic Dec1
- CSNK1A1 (Casein kinase I isoform alpha) destabilizes BHLHE40 by phosphorylation at Ser243 (GSDTDTDsGYGGESE).
  Evidence (PMID 25202122; Homo sapiens, HEK-293T cell): CK1α-mediated phosphorylation of DEC1 on a conserved degron is required for DEC1 degradation.
- UBE2I (SUMO-conjugating enzyme UBC9) destabilizes BHLHE40 by polyubiquitination.
  Evidence (PMID 11278694; Homo sapiens, HEK-293 cell): Co-expression of STRA13 and UBC9 led to an increase of the pSTRA13 ubiquitination and subsequent degradation. These data established that UBC9/STRA13 association in cells is of physiological importance, presenting direct proof of UBC9 involvement in the ubiquitin-dependent degradation of pSTRA13. We also checked whether UBC9 is directly involved in pSTRA13 ubiquitination. Taken together, these results strongly suggest that pSTRA13 is targeted for proteolysis by the ubiquitin-dependent proteasome pathway through association with UBC9.
- BHLHE40 (Class E basic helix-loop-helix protein 40) represses the expression of BHLHE40 by transcriptional regulation (indirect).
  Evidence (PMID 14672706; Mus musculus, NIH-3T3 cell): We show here an autofeedback loop of Dec1 encoding a basic helix–loop–helix transcription factor: CLOCK/BMAL increased the promoter activity of Dec1, and DEC1 and DEC2 as well as PERs and CRYs suppressed the induced expression.
- BHLHE41 (Class E basic helix-loop-helix protein 41) represses the expression of BHLHE40 by transcriptional regulation (indirect).
  Evidence (PMID 14672706; Mus musculus): We show here an autofeedback loop of Dec1 encoding a basic helix–loop–helix transcription factor: CLOCK/BMAL increased the promoter activity of Dec1, and DEC1 and DEC2 as well as PERs and CRYs suppressed the induced expression.
- SCF-betaTRCP (complex: SKP1, CUL1, BTRC) destabilizes BHLHE40 by ubiquitination.
  Evidence (PMID 25202122; Homo sapiens, HEK-293T cell): During unperturbed cell cycles, DEC1 is a highly unstable protein that is targeted for proteasome-dependent degradation by the SCF(βTrCP) ubiquitin ligase in cooperation with CK1.